NADH to cytochrome bo oxidase electron transfer II

Organisms with evidence: Synechococcus elongatus PCC 7942 = FACHB-805, Arabidopsis thaliana, Saccharomyces cerevisiae, Escherichia coli str. K-12 substr. MG1655, Homo sapiens, Escherichia coli K-12
Source: MetaCyc

Identifier: PWY0-1567
Pathway class: Aerobic Respiration; Electron Transfer Chains
Expected taxonomic range: Bacteria; Archaea

Reaction steps:
1. a ubiquinone [out] + NADH + H+ => an ubiquinol [out] + NAD+ (EC 1.6.5.9; RXN0-5330)
   enzyme: NADH dehydrogenase [Synechococcus elongatus], encoded by ndhA (Synpcc7942_1343) + ndhB (Synpcc7942_1415) + ndhC (Synpcc7942_1180) + ndhE (Q31NJ3) + ndhG (Q31NJ4) + ndhL (Synpcc7942_0413) + ndhN (Synpcc7942_2234) + ndhM (Synpcc7942_1982) + ndhK (Synpcc7942_1181) + ndhJ (Synpcc7942_1182) + ndhI (Synpcc7942_1344) + ndhH (Synpcc7942_1743)
   enzyme: NADH-ubiquinone oxidoreductase [Arabidopsis thaliana], encoded by at5g37510 (At5g37510) + at5g08530 (At5g08530) + at2g20360 (At2g20360) + at4g02580 (At4g02580) + TYKY (At1g79010) + at5g11770 (At5g11770) + at5g67590 (At5g67590) + at2g33220 (At2g33220) + at3g03100 (At3g03100) + at2g02050 (At2g02050) + at4g16450 (O23489) + at2g47690 (At2g47690) + at3g08610 (At3g08610) + at5g52840 (At5g52840) + NAD9 (AtMg00070) + at1g49140 (At1g49140) + NAD7 (AtMg00510) + NAD5c (AtMg00060/AtMg00513/AtMg00665) + NAD1a (AtMg00516/AtMg01120/AtMg01275) + at3g47930 (At3g47930) + at5g66510 (At5g66510) + at1g47260 (At1g47260) + at3g48680 (At3g48680) + at5g63510 (At5g63510) + at3g57785 (Q8L3S7) + at2g42310 (Q9SLC8) + at2g27730 (At2g27730) + at2g31490 (Q9SIQ8) + at4g20150 (Q94AL6); activated by amobarbital (allosteric), rotenone (allosteric); located in mitochondrion
   enzyme: NADH:ubiquinone oxidoreductase (internal) [Saccharomyces cerevisiae], encoded by NDI1 (YML120C); inhibited by flavone (uncompetitive), AMP (competitive)
   enzyme: NADH:ubiquinone oxidoreductase 2 (external) [Saccharomyces cerevisiae], encoded by NDE2 (YDL085W); located in mitochondrial inner membrane
   enzyme: NADH:ubiquinone oxidoreductase [Escherichia coli], encoded by ndh (b1109); cofactors: FAD, Cu+, Mg2+; located in inner membrane (sensu Gram-negative Bacteria)
   enzyme: proton-translocating NADH-quinone oxidoreductase [Synechococcus elongatus], encoded by ndhF1 (Q31LR2) + ndhD1 (Synpcc7942_1976) + ndhA (Synpcc7942_1343) + ndhB (Synpcc7942_1415) + ndhC (Synpcc7942_1180) + ndhE (Q31NJ3) + ndhG (Q31NJ4) + ndhL (Synpcc7942_0413) + ndhN (Synpcc7942_2234) + ndhM (Synpcc7942_1982) + ndhK (Synpcc7942_1181) + ndhJ (Synpcc7942_1182) + ndhI (Synpcc7942_1344) + ndhH (Synpcc7942_1743)
   enzyme: NADH:ubiquinone oxidoreductase 1 (external) [Saccharomyces cerevisiae], encoded by NDE1 (YMR145C); located in mitochondrial inner membrane
   enzyme: NADH:ubiquinone oxidoreductase (H+-transporting) [Escherichia coli], encoded by nuoA (b2288) + nuoH (b2282) + nuoJ (b2280) + nuoK (b2279) + nuoL (b2278) + nuoM (b2277) + nuoN (b2276) + nuoI (b2281) + nuoG (b2283) + nuoF (b2284) + nuoE (b2285) + nuoC (b2286) + nuoB (b2287); cofactors: Mg2+, a [2Fe-2S] iron-sulfur cluster, a [4Fe-4S] iron-sulfur cluster, Ca2+; activated by K+; inhibited by myxothiazol, piericidin A, o-phenanthroline, capsaicin, 3-undecyl-2-hydroxyl-1,4-naphthoquinone, Zn2+ (mixed), NAD+ (competitive), La3+; located in inner membrane (sensu Gram-negative Bacteria)
   enzyme: quinone reductase [Arabidopsis thaliana], encoded by at3g12260
   enzyme: quinone reductase [Homo sapiens], encoded by NDUFC2 (HLC1); located in mitochondrial inner membrane, mitochondrion, cytoplasm
   enzyme: quinone reductase [Homo sapiens], encoded by NDUFC1 (O43677), NDUFB2 (O95178), NDUFB3 (O43676), NDUFB9 (Q9Y6M9), NDUFB10 (O96000), NDUFB11 (UNQ111/PRO1064), NDUFA2 (O43678), NDUFA3 (O95167), NDUFA5 (Q16718), NDUFA6 (P56556), NDUFA7 (O95182), NDUFA11 (Q86Y39), NDUFS4 (O43181), NDUFS6 (O75380), NDUFV2 (P19404); located in mitochondrial inner membrane, mitochondrion
   enzyme: quinone reductase [Homo sapiens], encoded by NDUFB1 (O75438), NDUFS3 (O75489); located in nuclear lumen, mitochondrial inner membrane, mitochondrion
   enzyme: quinone reductase [Homo sapiens], encoded by NDUFB4 (O95168); located in nuclear membrane, mitochondrial inner membrane, mitochondrion
   enzyme: quinone reductase [Homo sapiens], encoded by NDUFB5 (O43674), NDUFB6 (O95139), NDUFS2 (O75306), NDUFV3 (P56181); located in mitochondrial inner membrane, mitochondrion, nuclear lumen
   enzyme: quinone reductase [Homo sapiens], encoded by NDUFB7 (P17568), NDUFA8 (P51970), NDUFS5 (O43920); located in mitochondrial intermembrane space, mitochondrial inner membrane, mitochondrion
   enzyme: quinone reductase [Homo sapiens], encoded by NDUFB8 (O95169); located in endoplasmic reticulum, mitochondrial inner membrane, mitochondrion
   enzyme: quinone reductase [Homo sapiens], encoded by NDUFA1 (O15239), NDUFA12 (Q9UI09), NDUFV1 (P49821); located in cytosol, mitochondrial inner membrane, mitochondrion
   enzyme: quinone reductase [Homo sapiens], encoded by NDUFA4L2 (Q9NRX3), MT-ND2 (P03891), MT-ND3 (P03897), MT-ND4 (P03905), MT-ND4L (P03901), MT-ND6 (P03923); located in mitochondrion, mitochondrial inner membrane
   enzyme: quinone reductase [Homo sapiens], encoded by NDUFA9 (Q16795); located in mitochondrial membrane, mitochondrial lumen, mitochondrion, nuclear lumen
   enzyme: quinone reductase [Homo sapiens], encoded by NDUFA10 (O95299); located in cytoplasm, membrane, mitochondrial lumen, mitochondrion
   enzyme: quinone reductase [Homo sapiens], encoded by NDUFA13 (CDA016); located in mitochondrial inner membrane, mitochondrion, cytoplasm, nuclear lumen, nucleus
   enzyme: quinone reductase [Homo sapiens], encoded by NDUFAB1 (O14561); located in mitochondrial membrane, cytosol, mitochondrial lumen, mitochondrion, nuclear lumen
   enzyme: quinone reductase [Homo sapiens], encoded by MT-ND1 (P03886), MT-ND5 (P03915); located in flagellum, mitochondrial inner membrane, mitochondrion
   enzyme: quinone reductase [Homo sapiens], encoded by NDUFS1 (P28331); located in plasma membrane (sensu Animalia), mitochondrial intermembrane space, mitochondrial inner membrane, mitochondrion
   enzyme: quinone reductase [Homo sapiens], encoded by NDUFS7 (O75251); located in plasma membrane (sensu Animalia), flagellum, mitochondrial inner membrane, mitochondrion
   enzyme: quinone reductase [Homo sapiens], encoded by NDUFS8 (O00217); located in membrane, mitochondrion
   enzyme: quinone reductase [Synechococcus elongatus], encoded by cupS (Q8VPV6), cupA (Q8VPV7), ndhF3 (Q8VPV9), ndhD3 (Q31LE7)
2. oxygen + 5 H+ + 2 ubiquinol => 2 H2O + 2 ubiquinone + 5 H+ [out] (EC 7.1.1.3; RXN0-5268)
   enzyme: ubiquinol oxidase (H+-transporting) [Escherichia coli], encoded by cyoD (b0429) + cyoA (b0432) + cyoB (b0431) + cyoC (b0430); cofactors: heme o, Cu2+, protoheme; activated by a phospholipid; inhibited by nitric oxide, 2-n-heptyl-4-hydroxyquinoline-N-oxide, N,N-Dimethylformamide (noncompetitive), Co2+, N,N-dimethylacetamide (noncompetitive), Cd2+, piericidin A, Zn2+, azide, formamide (noncompetitive), hydroxylamine, potassium cyanide, hydrogen sulfide

Genes (114): ndhA, ndhB, ndhC, ndhE, ndhG, ndhL, ndhN, ndhM, ndhK, ndhJ, ndhI, ndhH, at5g37510, at5g08530, at2g20360, at4g02580, TYKY, at5g11770, at5g67590, at2g33220, at3g03100, at2g02050, at4g16450, at2g47690, at3g08610, at5g52840, NAD9, at1g49140, NAD7, NAD5c, NAD1a, at3g47930, at5g66510, at1g47260, at3g48680, at5g63510, at3g57785, at2g42310, at2g27730, at2g31490, at4g20150, NDI1, NDE2, ndh, ndhF1, ndhD1, NDE1, nuoA, nuoH, nuoJ, nuoK, nuoL, nuoM, nuoN, nuoI, nuoG, nuoF, nuoE, nuoC, nuoB, at3g12260, NDUFC2, NDUFC1, NDUFB1, NDUFB2, NDUFB3, NDUFB4, NDUFB5, NDUFB6, NDUFB7, NDUFB8, NDUFB9, NDUFB10, NDUFB11, NDUFA1, NDUFA2, NDUFA3, NDUFA4L2, NDUFA5, NDUFA6, NDUFA7, NDUFA8, NDUFA9, NDUFA10, NDUFA11, NDUFA12, NDUFA13, NDUFAB1, MT-ND1, MT-ND2, MT-ND3, MT-ND4, MT-ND4L, MT-ND5, MT-ND6, NDUFS1, NDUFS2, NDUFS3, NDUFS4, NDUFS5, NDUFS6, NDUFS7, NDUFS8, NDUFV1, NDUFV2, NDUFV3, cupS, cupA, ndhF3, ndhD3, cyoD, cyoA, cyoB, cyoC
